N-methyl-N-[(2S)-1-phenylpropan-2-yl]hydroxylamine (cpd31410) in ModelSEED biochemistry

formula C10H15NO, charge 0, mass 165.235; SMILES C[C@@H](Cc1ccccc1)N(C)O; InChIKey PCDVFYKROPOLBF-VIFPVBQESA-N

MetaCyc CPD-20961

Formed in:
- NADPH + O2 + Methamphetamine => H2O + NADP + N-methyl-N-[(2S)-1-phenylpropan-2-yl]hydroxylamine (rxn46958)
Consumed in:
- NADPH + O2 + H+ + N-methyl-N-[(2S)-1-phenylpropan-2-yl]hydroxylamine => 2 H2O + NADP + (Z)-methyl(oxido)(1-phenylpropan-2-ylidene)azanium (rxn43636)